Transcription factor: MYOG (myogenin)
Species: Homo sapiens
Database: OmniPath curated transcription factor targets

Targets, with the resources that list them (6):
- MYOG (myogenin): CollecTRI, ExTRI, SIGNOR; PMID 10861859, 11784084, 12040025, 12782625, 1324403, 15870273, 1659574, 16847330 and 16 more
- ITGA7 (integrin subunit alpha 7): CollecTRI, SIGNOR; PMID 8798472
- CDKN1A (cyclin dependent kinase inhibitor 1A): CollecTRI, GEREDB, SIGNOR; PMID 16351709, 25211658
- ACACB (acetyl-CoA carboxylase beta): CollecTRI, DoRothEA, DoRothEA-A, HTRI, HTRIdb, TRRUST; PMID 11076940
- MYEF2 (myelin expression factor 2): CollecTRI, DoRothEA, TRRUST; PMID 1656214
- MYF6 (myogenic factor 6): CollecTRI, ExTRI, GEREDB, SIGNOR; PMID 7739551, 7852366, 9056635, 9186058
